One subsystem of OptFlux repository model iCyp752, a genome-scale metabolic model of an organism that the file does not name: 2 reactions and 1 gene.
The model file names no subsystems; reactions are grouped by the subsystem or pathway that their identifiers have in BiGG, VMH, KEGG or MetaCyc, so a group may be only a fragment of its pathway.

1. Hexanoyl-CoA:(acceptor) 2,3-oxidoreductase, EC 1.3.99.2
   FADH2 + (2E)-Hexenoyl-CoA => FAD + Hexanoyl-CoA  (cytosol)
   Genes: PCC8801_0028

2. Butanoyl-CoA:oxygen 2-oxidoreductase, EC 1.3.99.2
   FADH2 + Crotonyl-CoA => FAD + Butyryl-CoA  (cytosol)
   Genes: PCC8801_0028

Subsystem: Fatty Acid Degradation